Molybdopterin biosynthesis in Helicobacter pylori (strain HPAG1)

Class: Cofactor biosynthesis

Member: GTP 3',8-cyclase, gene moaA (HPAG1_0753), UniProt Q1CTA2, EC 4.1.99.22
  GTP + AH2 + S-adenosyl-L-methionine = (8S)-3',8-cyclo-7,8-dihydroguanosine 5'-triphosphate + 5'-deoxyadenosine + L-methionine + A + H(+) [RHEA:49576]
  Cofactors: [4Fe-4S] cluster
  Evidence for the pathway: by sequence model
Member: Cyclic pyranopterin monophosphate synthase, gene moaC (HPAG1_0783), UniProt Q1CT72, EC 4.6.1.17
  (8S)-3',8-cyclo-7,8-dihydroguanosine 5'-triphosphate = cyclic pyranopterin phosphate + diphosphate [RHEA:49580]
  Function: Catalyzes the conversion of (8S)-3',8-cyclo-7,8-dihydroguanosine 5'-triphosphate to cyclic pyranopterin monophosphate (cPMP).
  Evidence for the pathway: by sequence model
